Curated chemical-gene interactions, Comparative Toxicogenomics Database
Organism: Gallus gallus

The compound results in increased expression of protein:
- ALDH1A2, HOXB1 (PMID 17047027)

The compound results in decreased expression of protein:
- SOX10, TBX1 (PMID 17047027)

Compound: R 115866 (MeSH C406527)
